(glutathion-S-yl)-bimane (cpd34060) in ModelSEED biochemistry

formula C20H26N5O8S, charge -1, mass 496.514; SMILES Cc1c(C)n2c(CSC[C@H](NC(=O)CC[C@H]([NH3+])C(=O)[O-])C(=O)NCC(=O)[O-])c(C)c(=O)n2c1=O; InChIKey KPJNKLWIESQKCG-STQMWFEESA-M

Synonyms: bimane-S-glutathione

MetaCyc CPD-21160

Formed in:
- GSH + monochlorobimane <=> H+ + Cl- + (glutathion-S-yl)-bimane (rxn40642, EC 2.5.1.18)
- H2O [inside] + ATP [inside] + (glutathion-S-yl)-bimane [inside] => ADP [inside] + Phosphate [inside] + H+ [inside] + (glutathion-S-yl)-bimane [outside] (rxn42070)
Consumed in:
- H2O + (glutathion-S-yl)-bimane <=> Glycine + (gamma-glutamylcysteine-S-yl)-bimane (rxn43109)
- H2O + (glutathion-S-yl)-bimane <=> L-Glutamate + S-bimane-L-cysteinylglycine (rxn46659)